A KEGG BRITE hierarchy (part 21 of 34)

## 2. Transferase reactions
      R12944 UDP-N-acetyl-alpha-D-glucosamine + G00399  UDP + G00628
    2.4.1.387
      R12984 2 alpha-Isomaltosyl-(1->4)-maltotriose  alpha-Isomaltosyl-(1->3)-alpha-isomaltosyl-(1->4)-maltotriose + Maltotriose
      R12985 alpha-Isomaltosyl-(1->3)-alpha-isomaltosyl-(1->4)-maltotriose  Cyclobis-1,6-alpha-nigerosyl + Maltotriose
    2.4.1.388
      R12979 beta-D-Glucosyl-(1->4)-D-galactose + Orthophosphate  D-Glucose 1-phosphate + D-Galactose
    2.4.1.389
      R13002 Solabiose + Orthophosphate  D-Galactose + D-Glucose 1-phosphate
    2.4.1.391
      R13124 1,2-beta-D-Glucan + D-Glucoside  1,2-beta-D-Glucan + beta-D-Glucosyl-(1->2)-D-glucoside
    2.4.1.392
      R13125 3-O-beta-D-Glucosyl-beta-D-glucuronoside + Orthophosphate  beta-D-Glucuronoside + D-Glucose 1-phosphate
    2.4.1.398
      R13372 UDP-alpha-D-galactofuranose + beta-D-Galactofuranoside  UDP + beta-D-Galf-(1->5)-beta-D-galactofuranoside
    2.4.1.399
      R12916 Phenyllactate + UDP-glucose  Phenyllactylglucose + UDP
    2.4.1.400
      R08432 Tropine + Phenyllactylglucose  Littorine + D-Glucose
    2.4.1.-
      R00506 UDP-alpha-D-galactose + Galactan  Galactan + UDP
      R00887 GDP-mannose + Mannan(n)  GDP + Mannan(n+1)
      R00890 GDP-mannose + 1,4-beta-D-Mannan  GDP + 1,4-beta-D-Mannan
      R01994 UDP-glucose + Lipopolysaccharide  UDP + D-Glucosyllipopolysaccharide
      R04016 Galactosylceramide + UDP-alpha-D-galactose  Digalactosylceramide + UDP
      R04331 GDP-mannose + N,N'-Diacetylchitobiosyldiphosphodolichol  GDP + alpha-D-Mannosylchitobiosyldiphosphodolichol
      R04615 UDP-N-acetyl-D-galactosamine + GM3  UDP + N-Acetyl-D-galactosaminyl-1,4-beta-N-acetylneuraminyl-2,3-alpha-D-galactosyl-1,4-beta-D-glucosylceramide
      R05083 4-Hydroxyphenylethanol + UDP-glucose  Salidroside + UDP
      R05902 UDP-N-acetyl-D-glucosamine + Galactosylgloboside  UDP + G00102
      R05903 UDP-D-galactose + G00102  UDP + G00103
      R05919 Dolichyl phosphate D-mannose + G00145  Dolichyl phosphate + G00146
      R05922 Dolichyl phosphate D-mannose + G00148  Dolichyl phosphate + G00149
      R05944 GDP-L-fucose + GM1  GDP + Fucosyl-GM1
      R05964 UDP-D-galactose + Globoside  UDP + Galactosylgloboside
      R05977 UDP-D-galactose + Lc3Cer  UDP + Paragloboside
      R06011 UDP-N-acetyl-D-galactosamine + GM3  UDP + G00176
      R06021 UDP-D-galactose + G00077  UDP + iso-nLc8Cer
      R06025 GDP-L-fucose + Paragloboside  GDP + III3Fuc-nLc4Cer
      R06027 GDP-L-fucose + IV3Gala-nLc4-Cer  GDP + Type II B antigen
      R06033 UDP-D-galactose + nLc5Cer  UDP + nLc6Cer
      R06038 GDP-L-fucose + nLc6Cer  GDP + V3Fuc-nLc6Cer
      R06039 GDP-L-fucose + nLc8Cer  GDP + G00084
      R06075 GDP-L-fucose + Sialyl-3-paragloboside  GDP + IV3NeuAc,III3Fuc-nLc4Cer
      R06076 GDP-L-fucose + VI2Fuc-nLc6  GDP + G00081
      R06095 GDP-L-fucose + IV2Fuc-nLc4Cer  GDP + III3,IV2Fuc-nLc4Cer
      R06097 UDP-D-galactose + nLc7Cer  UDP + nLc8Cer
      R06192 UDP-D-galactose + G00072  UDP + G00073
      R06198 UDP-D-galactose + Type II A antigen  UDP + Gal-TypeIIA glycolipid
      R06213 GDP-D-mannose + G10532(n)  GDP + G10532(n+1)
      R06221 GDP-L-fucose + V3Fuc-nLc6Cer  GDP + V3Fuc,III3Fuc-nLc6Cer
      R06222 GDP-L-fucose + G00084  GDP + G00085
      R06224 GDP-L-fucose + G00085  GDP + G00086
      R06227 GDP-L-fucose + G00081  GDP + Trifucosyl Lewis y
      R06230 GDP-L-fucose + nLc6Cer  GDP + III3Fuc-nLc6Cer
      R06234 Galactosylceramide + UDP-D-galactose  Galabiosylceramide + UDP
      R06484 Avermectin B2a aglycone + dTDP-L-oleandrose  Avermectin B2a monosaccharide + dTDP
      R06485 Avermectin B2a monosaccharide + dTDP-L-oleandrose  Avermectin B2a + dTDP
      R06486 Avermectin A2a aglycone + dTDP-L-oleandrose  Avermectin A2a monosaccharide + dTDP
      R06487 Avermectin A2a monosaccharide + dTDP-L-oleandrose  Avermectin A2a + dTDP
      R06488 Avermectin B1a aglycone + dTDP-L-oleandrose  Avermectin B1a monosaccharide + dTDP
      R06489 Avermectin B1a monosaccharide + dTDP-L-oleandrose  Avermectin B1a + dTDP
      R06490 Avermectin A1a aglycone + dTDP-L-oleandrose  Avermectin A1a monosaccharide + dTDP
      R06491 Avermectin A1a monosaccharide + dTDP-L-oleandrose  Avermectin A1a + dTDP
      R06492 Avermectin B2b aglycone + dTDP-L-oleandrose  Avermectin B2b monosaccharide + dTDP
      R06493 Avermectin B2b monosaccharide + dTDP-L-oleandrose  Avermectin B2b + dTDP
      R06494 Avermectin A2b aglycone + dTDP-L-oleandrose  Avermectin A2b monosaccharide + dTDP
      R06495 Avermectin A2b monosaccharide + dTDP-L-oleandrose  Avermectin A2b + dTDP
      R06496 Avermectin B1b aglycone + dTDP-L-oleandrose  Avermectin B1b monosaccharide + dTDP
      R06497 Avermectin B1b monosaccharide + dTDP-L-oleandrose  Avermectin B1b + dTDP
      R06498 Avermectin A1b aglycone + dTDP-L-oleandrose  Avermectin A1b monosaccharide + dTDP
      R06499 Avermectin A1b monosaccharide + dTDP-L-oleandrose  Avermectin A1b + dTDP
      R06660 100-1 + dTDP-D-olivose  Urdamycin B + dTDP
      R06668 Urdamycin G + dTDP-D-olivose  Urdamycin A + dTDP
      R06670 Jadomycin A  Jadomycin B
      R06684 epsilon-Rhodomycinone + dTDP-beta-L-daunosamine  Rhodomycin D + dTDP
      R06716 Premithramycinone + dTDP-D-olivose  Premithramycin A1 + dTDP
      R06717 Premithramycin A1 + dTDP-D-oliose  Premithramycin A2' + dTDP
      R06802 Pelargonidin 3-O-glucoside + UDP-L-rhamnose  Pelargonidin 3-O-rutinoside + UDP
      R06818 Cyanidin 3-O-glucoside + UDP-L-rhamnose  Cyanidin 3-O-rutinoside + UDP
      R07129 Dolichyl phosphate D-mannose + G00149  Dolichyl phosphate + G00140
      R07131 G02047 + 2 UDP-N-acetyl-D-glucosamine  G06302 + 2 UDP
      R07615 UDP-N-acetyl-D-galactosamine + G01977  UDP + G13024
      R07616 UDP-N-acetyl-D-galactosamine + G01941  UDP + G13025
      R07617 UDP-D-galactose + G00025  UDP + G11136
      R07619 UDP-N-acetyl-D-glucosamine + G13027  UDP + G13026
      R07621 UDP-N-acetyl-D-glucosamine + G13026  UDP + G13028
      R07622 UDP-N-acetyl-D-glucosamine + G00015  UDP + G10818
      R07623 UDP-N-acetyl-D-glucosamine + G00015  UDP + G13030
      R07624 UDP-N-acetyl-D-glucosamine + G10818  UDP + G13029
      R07625 UDP-N-acetyl-D-glucosamine + G13030  UDP + G13029
      R07628 UDP-D-galactose + G00031  UDP + G00032
      R07655 4,4'-Diaponeurosporenic acid  Glucosyl-4,4'-diaponeurosporenoate
      R07875 Pelargonidin 3-O-(6-caffeoyl-beta-D-glucoside) + UDP-glucose  Pelargonidin 3-O-(6-caffeoyl-beta-D-glucoside) 5-O-beta-D-glucoside + UDP
      R07903 Delphinidin 3-O-glucoside + UDP-L-rhamnose  Delphinidin 3-O-rutinoside + UDP
      R07908 Cyanidin  Cyanidin 5-O-glucoside
      R07909 Cyanidin 5-O-glucoside  Cyanidin 3,5-O-diglucoside
      R08013 Naringenin chalcone + UDP-glucose  Phlorizin chalcone + UDP
      R08075 Zeatin + UDP-glucose  trans-Zeatin-7-beta-D-glucoside + UDP
      R08076 Dihydrozeatin + UDP-glucose  Dihydrozeatin-O-glucoside + UDP
      R08128 Kaempferol-3-O-galactoside + UDP-glucose  Kaempferol 3-O-beta-D-glucosylgalactoside + UDP
      R08813 Curcumin + UDP-glucose  Curcumin monoglucoside + UDP
      R08814 Curcumin monoglucoside + UDP-glucose  Curcumin diglucoside + UDP
      R08816 2-Carboxy-2,3-dihydro-5,6-dihydroxyindole + UDP-glucose  cyclo-Dopa 5-O-glucoside + UDP
      R08817 cyclo-Dopa 5-O-glucoside + UDP-glucuronate  cyclo-Dopa-glucuronylglucoside + UDP
      R08822 Betanidin + UDP-glucose  Betanin + UDP
      R08824 Betanin + UDP-glucuronate  Amaranthin + UDP
      R08830 Betanidin + UDP-glucose  Gomphrenin-I + UDP
      R08857 alpha-D-Galactosyl-diphosphoundecaprenol + dTDP-L-rhamnose  alpha-L-Rhamnosyl-(1->3)-alpha-D-galactosyl-diphosphoundecaprenol + dTDP
      R08858 alpha-L-Rhamnosyl-(1->3)-alpha-D-galactosyl-diphosphoundecaprenol + GDP-mannose  alpha-D-Mannosyl-(1->4)-alpha-L-rhamnosyl-(1->3)-alpha-D-galactosyl-diphosphoundecaprenol + GDP
      R09299 UDP-D-galactose + G13053  UDP + G13054
      R09300 GDP-D-mannose + G13027  GDP + G10737
      R09301 GDP-D-mannose + G10737  GDP + G10842
      R09302 GDP-D-mannose + G10842  GDP + G10843
      R09303 GDP-D-mannose + G10843  GDP + G11055
      R09316 UDP-D-glucose + G13052  UDP + G10981
      R09320 UDP-D-galactose + G10770  UDP + G13057
      R09324 GDP-L-fucose + G13058  GDP + G13059
      R09345 UWM6 + dTDP-D-olivose  C1'-C9-Glycosylated UWM6 + dTDP
      R09351 Premithramycin A3 + dTDP-D-olivose  3A-Deolivosylpremithramycin B + dTDP
      R09352 3A-Deolivosylpremithramycin B + dTDP-D-olivose  Premithramycin B + dTDP
      R09802 Kaempferol + UDP-L-rhamnose  Afzelin + UDP
      R09803 Quercetin + UDP-L-rhamnose  Quercitrin + UDP
      R09804 Quercitrin + UDP-glucose  Quercetin 3-O-rhamnoside 7-O-glucoside + UDP
      R09857 UDP-glucose + N-Demethylansamitocin P-3  UDP + Ansamitocinoside P-3
      R10865 UDP-alpha-D-galactose + 1,2-Diacyl-3-alpha-D-glucosyl-sn-glycerol  UDP + Galactosylglucosyldiacylglycerol
      R10874 dTDP-6-deoxy-D-allose + Mycinamicin VII  Mycinamicin VI + dTDP
      R10876 dTDP-D-desosamine + Protomycinolide IV  Mycinamicin VIII + dTDP
      R11278 UDP-kanosamine + Nebramine  UDP + Tobramycin
      R11282 UDP-N-acetyl-alpha-D-glucosamine + 5-Ribosylparomamine  UDP + 2'''-N-Acetyl-6'''-deamino-6'''-hydroxyparomomycin II
      R11417 dTDP-4-hydroxyamino-4,6-dideoxy-alpha-D-glucose + Calicheamicinone  dTDP + Calicheamicin T0
      R11418 dTDP-4-deoxy-4-thio-alpha-D-digitoxose + Calicheamicin T0  dTDP + 4-Deoxy-4-thio-alpha-D-digitoxosyl-calicheamicin T0
      R11422 dTDP-3-O-methyl-beta-L-rhamnose + Calicheamicin alpha1(I)  dTDP + Calicheamicin gamma(1)I
      R11423 dTDP-3-O-methyl-beta-L-rhamnose + Calicheamicin PsAg  dTDP + Calicheamicin alpha3(I)
      R11994 GDP-D-mannose + Triacylated phosphatidyl-myo-inositol dimannoside  GDP + Triacylated phosphatidyl-myo-inositol trimannoside
      R11995 GDP-D-mannose + Tetraacylated phosphatidyl-myo-inositol dimannoside  GDP + Tetraacylated phosphatidyl-myo-inositol trimannoside
      R11997 beta-D-Mannosylphosphodecaprenol + Triacylated phosphatidyl-myo-inositol tetramannoside  Decaprenol phosphate + Triacylated phosphatidyl-myo-inositol pentamannoside
      R11998 beta-D-Mannosylphosphodecaprenol + Tetraacylated phosphatidyl-myo-inositol tetramannoside  Decaprenol phosphate + Tetraacylated phosphatidyl-myo-inositol pentamannoside
      R12047 Afzelin + UDP-glucose  Kaempferol 3-O-rhamnoside-7-O-glucoside + UDP
      R12296 G13095 + UDP-D-glucuronate  G13096 + UDP
      R12298 G13097 + UDP-D-glucuronate  G13098 + UDP
      R12350 G00146 + Dolichyl phosphate D-mannose  G13128 + Dolichyl phosphate
      R12817 UDP-D-glucose + G13195  UDP + G13196
      R12819 UDP-N-acetyl-D-galactosamine + G13197  UDP + G13198
      R12820 UDP-N-acetyl-D-galactosamine + G13198  UDP + G13199
      R12823 n G13201  (n-1) di-trans,poly-cis-Undecaprenyl diphosphate + G13202
      R12874 n UDP-N-acetyl-D-glucosamine + G13173  n UDP + G13178
      R12903 UDP-D-galactose + alpha-Glc-DAG  UDP + GalGlc-DAG
      R13152 Quillaic acid 3-O-beta-D-glucuronide + UDP-alpha-D-galactose  Quillaic acid 3-O-beta-D-galactosyl-1,2-beta-D-glucuronide + UDP
      R13154 Quillaic acid 3-O-beta-D-galactosyl-1,2-beta-D-glucuronide + UDP-L-rhamnose  Quillaic acid 3-O-alpha-L-rhamnosyl-1,3-(beta-D-galactosyl-1,2)-beta-D-glucuronide + UDP
      R13157 Quillaic acid 3-O-beta-D-xylosyl-1,3-(beta-D-galactosyl-1,2)-beta-D-glucuronide-28-O-beta-D-fucoside + UDP-L-rhamnose  Quillaic acid 3-O-beta-D-xylosyl-1,3-(beta-D-galactosyl-1,2)-beta-D-glucuronide-28-O-alpha-L-rhamnosyl-1,2-beta-D-fucoside + UDP
      R13158 Quillaic acid 3-O-alpha-L-rhamnosyl-1,3-(beta-D-galactosyl-1,2)-beta-D-glucuronide-28-O-beta-D-fucoside + UDP-L-rhamnose  Quillaic acid 3-O-alpha-L-rhamnosyl-1,3-(beta-D-galactosyl-1,2)-beta-D-glucuronide-28-O-alpha-L-rhamnosyl-1,2-beta-D-fucoside + UDP
      R13393 GDP-D-mannose + G13356  GDP + G13357
  2.4.2 Pentosyltransferases
    2.4.2.1
      R08368 N-D-Ribosylpurine + Orthophosphate  Purine + alpha-D-Ribose 1-phosphate
      R10244 Purine deoxyribonucleoside + Orthophosphate  Purine + 2-Deoxy-D-ribose 1-phosphate
      R01561 Adenosine + Orthophosphate  Adenine + alpha-D-Ribose 1-phosphate
      R01863 Inosine + Orthophosphate  Hypoxanthine + alpha-D-Ribose 1-phosphate
      R01969 Deoxyguanosine + Orthophosphate  Guanine + 2-Deoxy-D-ribose 1-phosphate
      R02147 Guanosine + Orthophosphate  Guanine + alpha-D-Ribose 1-phosphate
      R02294 Nicotinamide-beta-riboside + Orthophosphate  Nicotinamide + alpha-D-Ribose 1-phosphate
      R02295 Nicotinate D-ribonucleoside + Orthophosphate  Nicotinate + alpha-D-Ribose 1-phosphate + H+
      R02297 Xanthosine + Orthophosphate  Xanthine + alpha-D-Ribose 1-phosphate
      R02557 Deoxyadenosine + Orthophosphate  Adenine + 2-Deoxy-D-ribose 1-phosphate
      R02748 Deoxyinosine + Orthophosphate  Hypoxanthine + 2-Deoxy-D-ribose 1-phosphate
    2.4.2.2
      R01570 Thymidine + Orthophosphate  Thymine + 2-Deoxy-D-ribose 1-phosphate
      R01876 Uridine + Orthophosphate  Uracil + alpha-D-Ribose 1-phosphate
      R02296 Cytidine + Orthophosphate  Cytosine + alpha-D-Ribose 1-phosphate
      R02484 Deoxyuridine + Orthophosphate  Uracil + 2-Deoxy-D-ribose 1-phosphate
      R02298 Pyrimidine nucleoside + Orthophosphate  Pyrimidine + alpha-D-Ribose 1-phosphate + H+
    2.4.2.3
      R01876 Uridine + Orthophosphate  Uracil + alpha-D-Ribose 1-phosphate
      R02484 Deoxyuridine + Orthophosphate  Uracil + 2-Deoxy-D-ribose 1-phosphate
      R08229 5-FU + alpha-D-Ribose 1-phosphate  5-Fluorouridine + Orthophosphate
    2.4.2.4
      R01570 Thymidine + Orthophosphate  Thymine + 2-Deoxy-D-ribose 1-phosphate
      R01969 Deoxyguanosine + Orthophosphate  Guanine + 2-Deoxy-D-ribose 1-phosphate
      R02484 Deoxyuridine + Orthophosphate  Uracil + 2-Deoxy-D-ribose 1-phosphate
      R02748 Deoxyinosine + Orthophosphate  Hypoxanthine + 2-Deoxy-D-ribose 1-phosphate
      R08222 5'-Deoxy-5-fluorouridine + Orthophosphate  5-FU + 5-Deoxyribose-1-phosphate
      R08230 5-FU + 2-Deoxy-D-ribose 1-phosphate  5-Fluorodeoxyuridine + Orthophosphate
    2.4.2.5
      R03852 D-Ribosyl-base + Base  D-Ribosyl-base + Base
    2.4.2.6
      R04168 Deoxynucleoside + Base  Deoxynucleoside + Base
      R02806 Thymidine + Base  Deoxynucleoside + Thymine
    2.4.2.7
      R00190 AMP + Diphosphate  Adenine + 5-Phospho-alpha-D-ribose 1-diphosphate
      R04378 1-(5'-Phosphoribosyl)-5-amino-4-imidazolecarboxamide + Diphosphate  5-Amino-4-imidazolecarboxyamide + 5-Phospho-alpha-D-ribose 1-diphosphate
    2.4.2.8
      R01132 IMP + Diphosphate  Hypoxanthine + 5-Phospho-alpha-D-ribose 1-diphosphate
      R01229 GMP + Diphosphate  Guanine + 5-Phospho-alpha-D-ribose 1-diphosphate
      R02142 Xanthosine 5'-phosphate + Diphosphate  Xanthine + 5-Phospho-alpha-D-ribose 1-diphosphate
      R08237 6-Mercaptopurine + 5-Phospho-alpha-D-ribose 1-diphosphate  6-Thioinosine-5'-monophosphate + Diphosphate
      R08238 6-Methylmercaptopurine + 5-Phospho-alpha-D-ribose 1-diphosphate  6-Methylthiopurine 5'-monophosphate ribonucleotide + Diphosphate
      R08245 Thioguanine + 5-Phospho-alpha-D-ribose 1-diphosphate  6-Thioguanosine monophosphate + Diphosphate
    2.4.2.9
      R00966 UMP + Diphosphate  Uracil + 5-Phospho-alpha-D-ribose 1-diphosphate
    2.4.2.10
      R01870 Orotidine 5'-phosphate + Diphosphate  Orotate + 5-Phospho-alpha-D-ribose 1-diphosphate
      R08231 5-FU + 5-Phospho-alpha-D-ribose 1-diphosphate  5-Fluorouridine monophosphate + Diphosphate
    2.4.2.12
      R01271 Nicotinamide D-ribonucleotide + Diphosphate  Nicotinamide + 5-Phospho-alpha-D-ribose 1-diphosphate
    2.4.2.14
      R01072 5-Phosphoribosylamine + Diphosphate + L-Glutamate  L-Glutamine + 5-Phospho-alpha-D-ribose 1-diphosphate + H2O
    2.4.2.15
      R02147 Guanosine + Orthophosphate  Guanine + alpha-D-Ribose 1-phosphate
    2.4.2.16
      R02646 Urate-3-ribonucleoside + Orthophosphate  Urate + alpha-D-Ribose 1-phosphate
    2.4.2.17
      R01071 1-(5-Phospho-D-ribosyl)-ATP + Diphosphate  ATP + 5-Phospho-alpha-D-ribose 1-diphosphate
    2.4.2.18
      R01073 N-(5-Phospho-D-ribosyl)anthranilate + Diphosphate  Anthranilate + 5-Phospho-alpha-D-ribose 1-diphosphate
    2.4.2.19
      R03348 Nicotinate D-ribonucleotide + Diphosphate + CO2  Quinolinate + 5-Phospho-alpha-D-ribose 1-diphosphate
    2.4.2.20
      R04346 2,4-Dioxotetrahydropyrimidine D-ribonucleotide + Diphosphate  5,6-Dihydrouracil + 5-Phospho-alpha-D-ribose 1-diphosphate
    2.4.2.21
      R04148 Nicotinate D-ribonucleotide + Dimethylbenzimidazole  Nicotinate + N1-(5-Phospho-alpha-D-ribosyl)-5,6-dimethylbenzimidazole + H+
    2.4.2.22
      R02142 Xanthosine 5'-phosphate + Diphosphate  Xanthine + 5-Phospho-alpha-D-ribose 1-diphosphate
      R01229 GMP + Diphosphate  Guanine + 5-Phospho-alpha-D-ribose 1-diphosphate
    2.4.2.24
      R03928 UDP-D-xylose + 1,4-beta-D-Xylan  UDP + 1,4-beta-D-Xylan
      R06083 Xylan(n) + UDP-D-xylose  Xylan(n+1) + UDP
    2.4.2.25
      R04526 UDP-apiose + Apigenin 7-O-beta-D-glucoside  UDP + Apigenin 7-O-[beta-D-apiosyl-(1->2)-beta-D-glucoside]
    2.4.2.26
      R05925 UDP-D-xylose + [Protein]-L-serine  UDP + G00154
    2.4.2.27
      R04222 dTDP-L-dihydrostreptose + Streptidine 6-phosphate  dTDP + O-(1->4)-alpha-L-Dihydrostreptosyl-streptidine 6-phosphate
    2.4.2.28
      R01402 5'-Methylthioadenosine + Orthophosphate  Adenine + S-Methyl-5-thio-D-ribose 1-phosphate
    2.4.2.29
      R10209 tRNA guanine + 7-Aminomethyl-7-carbaguanine  tRNA 7-aminomethyl-7-carbaguanine + Guanine
    2.4.2.30
      R04176 NAD+ + ADP-D-ribosyl-acceptor  Nicotinamide + ADP-D-ribosyl-acceptor + H+
    2.4.2.31
      R00555 NAD+ + Protein-L-arginine  Nicotinamide + Protein-omega-N-(ADP-D-ribosyl)-L-arginine
    2.4.2.32
      R01472 UDP-D-xylose + Dolichyl phosphate  UDP + Dolichyl D-xylosyl phosphate
    2.4.2.33
      R03356 Dolichyl D-xylosyl phosphate + [Protein]-L-serine  Dolichyl phosphate + D-Xylosylprotein
    2.4.2.34
      R04335 UDP-L-arabinose + Indole-3-acetyl-myo-inositol  UDP + Indol-3-ylacetyl-myo-inositol L-arabinoside
    2.4.2.35
      R03268 UDP-D-xylose + Flavonol 3-O-D-glycoside  UDP + Flavonol 3-O-D-xylosylglycoside
      R06811 Rutin + UDP-D-xylose  Quercetin 3-(2G-xylosylrutinoside) + UDP
      R06814 Isoquercitrin + UDP-D-xylose  Quercetin 3-O-[beta-D-xylosyl-(1->2)-beta-D-glucoside] + UDP
    2.4.2.36
      R04074 NAD+ + Peptide diphthamide  Nicotinamide + Peptide N-(ADP-D-ribosyl)diphthamide
    2.4.2.37
      R03447 NAD+ + [Dinitrogen reductase]  Nicotinamide + ADP-D-ribosyl-[dinitrogen reductase]
    2.4.2.38
      R06016 UDP-D-xylose + G00015  UDP + G00179
    2.4.2.40
      R02119 UDP-D-xylose + Zeatin  UDP + O-beta-D-Xylosylzeatin
    2.4.2.42
      R09290 UDP-D-xylose + G13051  UDP + G03532
    2.4.2.43
      R09773 Undecaprenyl phosphate alpha-L-Ara4N + 2,3,2'3'-Tetrakis(3-hydroxytetradecanoyl)-D-glucosaminyl-1,6-beta-D-glucosamine 1,4'-bisphosphate  Lipid IIA + di-trans,poly-cis-Undecaprenyl phosphate
      R09774 Undecaprenyl phosphate alpha-L-Ara4N + KDO2-lipid IVA  alpha-Kdo-(2->4)-alpha-Kdo-(2->6)-[4-P-L-Ara4N]-lipid IVA + di-trans,poly-cis-Undecaprenyl phosphate
      R09781 KDO2-lipid A + Undecaprenyl phosphate alpha-L-Ara4N  alpha-Kdo-(2->4)-alpha-Kdo-(2->6)-[4-P-L-Ara4N]-lipid A + di-trans,poly-cis-Undecaprenyl phosphate
      R12207 Undecaprenyl phosphate alpha-L-Ara4N + Lipid IVB  Lipid IIB + di-trans,poly-cis-Undecaprenyl phosphate
    2.4.2.44
      R09668 5'-S-Methyl-5'-thioinosine + Orthophosphate  Hypoxanthine + S-Methyl-5-thio-D-ribose 1-phosphate
    2.4.2.45
      R10095 Decaprenol phosphate + 5-Phospho-alpha-D-ribose 1-diphosphate  trans,octacis-Decaprenylphospho-beta-D-ribofuranose 5-phosphate + Diphosphate
    2.4.2.49
      R08898 5-Phospho-alpha-D-ribose 1-diphosphate + Neamine  Diphosphate + 5''-Phosphoribostamycin
    2.4.2.50
      R10257 UDP-D-xylose + Cyanidin 3-O-galactoside  UDP + Cyanidin 3-O-(beta-D-xylosyl-(1->2)-beta-D-galactoside)
    2.4.2.51
      R10256 UDP-D-xylose + Anthocyanidin 3-O-beta-D-glucoside  UDP + Anthocyanidin 3-O-beta-D-sambubioside
      R10290 Pelargonidin 3-O-glucoside + UDP-D-xylose  Pelargonidin 3-O-beta-D-sambubioside + UDP
      R10291 Cyanidin 3-O-glucoside + UDP-D-xylose  Cyanidin 3-O-beta-D-sambubioside + UDP
      R10292 Delphinidin 3-O-glucoside + UDP-D-xylose  Delphinidin 3-O-beta-D-sambubioside + UDP
    2.4.2.52
      R09675 ATP + Dephospho-CoA  2'-(5-Triphosphoribosyl)-3'-dephospho-CoA + Adenine
    2.4.2.53
      R07661 UDP-L-Ara4FN + di-trans,poly-cis-Undecaprenyl phosphate  Undecaprenyl phosphate alpha-L-Ara4FN + UDP
    2.4.2.54
      R11102 5-Phospho-alpha-D-ribose 1-diphosphate + 4-Hydroxybenzoate  4-(beta-D-Ribofuranosyl)phenol 5'-phosphate + CO2 + Diphosphate
      R10337 5-Phospho-alpha-D-ribose 1-diphosphate + 4-Aminobenzoate  4-(beta-D-Ribofuranosyl)aniline 5'-phosphate + CO2 + Diphosphate
    2.4.2.55
      R10608 Nicotinate D-ribonucleotide + Phenol  Nicotinate + Phenyl 5-phospho-alpha-D-ribofuranoside + H+
    2.4.2.56
      R10609 UDP-D-xylose + Kaempferol  UDP + Kaempferol 3-O-beta-D-xyloside
    2.4.2.57
      R10836 AMP + Orthophosphate  Adenine + D-Ribose 1,5-bisphosphate
      R10837 CMP + Orthophosphate  Cytosine + D-Ribose 1,5-bisphosphate
      R10838 UMP + Orthophosphate  Uracil + D-Ribose 1,5-bisphosphate
    2.4.2.59
      R12026 NAD+ + Glycine + Hydrogen sulfide  Nicotinamide + ADP-5-ethyl-4-methylthiazole-2-carboxylate + 3 H2O
    2.4.2.60
      R10685 NAD+ + Glycine + [Protein]-L-cysteine  ADP-5-ethyl-4-methylthiazole-2-carboxylate + Nicotinamide + [Protein]-dehydroalanine + 3 H2O
    2.4.2.61
      R12244 UDP-D-xylose + G13094  UDP + G13095
    2.4.2.62
      R12637 UDP-D-xylose + G03532  UDP + G10913
    2.4.2.63
      R05925 UDP-D-xylose + [Protein]-L-serine  UDP + G00154
    2.4.2.64
      R03789 tRNA guanine + Queuine  tRNA queuine + Guanine
    2.4.2.-
      R11280 5-Phospho-alpha-D-ribose 1-diphosphate + Paromamine  Diphosphate + 5''-Phosphoribosylparomamine
      R11289 UDP-D-xylose + Paromamine  UDP + Gentamicin A2
      R11420 dTDP-4-ethylamino-3-O-methyl-2,4-dideoxy-L-threo-pentopyranose + Calicheamicin PsAg  dTDP + Calicheamicin alpha1(I)
      R11421 dTDP-4-ethylamino-3-O-methyl-2,4-dideoxy-L-threo-pentopyranose + Calicheamicin alpha3(I)  dTDP + Calicheamicin gamma(1)I
      R12297 G13096 + UDP-D-xylose  G13097 + UDP
      R13153 Quillaic acid 3-O-beta-D-galactosyl-1,2-beta-D-glucuronide + UDP-D-xylose  Quillaic acid 3-O-beta-D-xylosyl-1,3-(beta-D-galactosyl-1,2)-beta-D-glucuronide + UDP
      R13159 Quillaic acid 3-O-beta-D-xylosyl-1,3-(beta-D-galactosyl-1,2)-beta-D-glucuronide-28-O-alpha-L-rhamnosyl-1,2-beta-D-fucoside + UDP-D-xylose  Quillaic acid 3-O-beta-D-xylosyl-1,3-(beta-D-galactosyl-1,2)-beta-D-glucuronide-28-O-beta-D-xylosyl-1,4-alpha-L-rhamnosyl-1,2-beta-D-fucoside + UDP
      R13160 Quillaic acid 3-O-alpha-L-rhamnosyl-1,3-(beta-D-galactosyl-1,2)-beta-D-glucuronide-28-O-alpha-L-rhamnosyl-1,2-beta-D-fucoside + UDP-D-xylose  Quillaic acid 3-O-alpha-L-rhamnosyl-1,3-(beta-D-galactosyl-1,2)-beta-D-glucuronide-28-O-beta-D-xylosyl-1,4-alpha-L-rhamnosyl-1,2-beta-D-fucoside + UDP
      R13161 Quillaic acid 3-O-beta-D-xylosyl-1,3-(beta-D-galactosyl-1,2)-beta-D-glucuronide-28-O-beta-D-xylosyl-1,4-alpha-L-rhamnosyl-1,2-beta-D-fucoside + UDP-D-xylose  Quillaic acid 3-O-beta-D-xylosyl-1,3-(beta-D-galactosyl-1,2)-beta-D-glucuronide-28-O-beta-D-xylosyl-1,3-beta-D-xylosyl-1,4-alpha-L-rhamnosyl-1,2-beta-D-fucoside + UDP
      R13162 Quillaic acid 3-O-beta-D-xylosyl-1,3-(beta-D-galactosyl-1,2)-beta-D-glucuronide-28-O-beta-D-xylosyl-1,4-alpha-L-rhamnosyl-1,2-beta-D-fucoside + UDP-apiose  Quillaic acid 3-O-beta-D-xylosyl-1,3-(beta-D-galactosyl-1,2)-beta-D-glucuronide-28-O-beta-D-apiosyl-1,3-beta-D-xylosyl-1,4-alpha-L-rhamnosyl-1,2-beta-D-fucoside + UDP
      R13163 Quillaic acid 3-O-alpha-L-rhamnosyl-1,3-(beta-D-galactosyl-1,2)-beta-D-glucuronide-28-O-beta-D-xylosyl-1,4-alpha-L-rhamnosyl-1,2-beta-D-fucoside + UDP-apiose  Quillaic acid 3-O-alpha-L-rhamnosyl-1,3-(beta-D-galactosyl-1,2)-beta-D-glucuronide-28-O-beta-D-apiosyl-1,3-beta-D-xylosyl-1,4-alpha-L-rhamnosyl-1,2-beta-D-fucoside + UDP
      R13164 Quillaic acid 3-O-alpha-L-rhamnosyl-1,3-(beta-D-galactosyl-1,2)-beta-D-glucuronide-28-O-beta-D-xylosyl-1,4-alpha-L-rhamnosyl-1,2-beta-D-fucoside + UDP-D-xylose  Quillaic acid 3-O-alpha-L-rhamnosyl-1,3-(beta-D-galactosyl-1,2)-beta-D-glucuronide-28-O-beta-D-xylosyl-1,3-beta-D-xylosyl-1,4-alpha-L-rhamnosyl-1,2-beta-D-fucoside + UDP
  2.4.3 Sialyltransferases
    2.4.3.1
      R03489 CMP-N-acetylneuraminate + Lactosylceramide  CMP + alpha-N-Acetylneuraminyl-2,6-beta-galactosyl-1,4-beta-D-glucosylceramide
      R04532 CMP-N-acetylneuraminate + N-Acetyllactosamine  CMP + alpha-N-Acetylneuraminyl-2,6-beta-D-galactosyl-1,4-N-acetyl-beta-D-glucosamine
      R05580 CMP-N-acetylneuraminate + beta-D-Galactosyl-1,4-N-acetyl-D-glucosaminyl-glycoprotein  CMP + alpha-N-Acetylneuraminyl-2,6-beta-D-galactosyl-1,4-N-acetyl-D-glucosaminyl-glycoprotein
      R05905 CMP-N-acetylneuraminate + G00393  CMP + G00251
      R05906 CMP-N-acetylneuraminate + G00837  CMP + G00251
      R05990 2 CMP-N-acetylneuraminate + G00017  2 CMP + DS 3
      R06121 Lactosylceramide + CMP-N-acetylneuraminate  GM3 + CMP
      R06188 N-Acetyllactosamine + CMP-N-acetylneuraminate  6'-Sialyllactosamine + CMP
      R09298 CMP-N-acetylneuraminate + G13054  CMP + G10982
    2.4.3.2
      R11715 CMP-N-acetylneuraminate + beta-D-Galactosyl-(1->3)-N-acetyl-beta-D-galactosaminyl-R  CMP + N-Acetyl-alpha-neuraminyl-(2->3)-beta-D-galactosyl-(1->3)-N-acetyl-beta-D-galactosaminyl-R
      R04648 CMP-N-acetylneuraminate + D-Galactosyl-N-acetyl-D-galactosaminyl-(N-acetylneuraminyl)-D-galactosyl-D-glucosylceramide  CMP + N-Acetylneuraminyl-D-galactosyl-N-acetyl-D-galactosaminyl-(N-acetylneuraminyl)-D-galactosyl-D-glucosylceramide
      R05116 CMP-N-acetylneuraminate + GD1b  CMP + GT1b
      R05942 CMP-N-acetylneuraminate + GM1  CMP + GD1a
      R05949 CMP-N-acetylneuraminate + GD1b  CMP + GT1b
      R05957 CMP-N-acetylneuraminate + Asialo-GM1  CMP + GM1b
      R05967 CMP-N-acetylneuraminate + Galactosylgloboside  CMP + Monosialylgalactosylgloboside
    2.4.3.3
      R05911 CMP-N-acetylneuraminate + Tn antigen  CMP + Sialyl-Tn antigen
      R05914 CMP-N-acetylneuraminate + Sialyl T antigen  CMP + G00027
      R06273 CMP-N-acetylneuraminate + G04854  CMP + G04461
      R12704 CMP-N-acetylneuraminate + Thomsen-Friedenreich antigen  CMP + G10794
    2.4.3.4
      R04590 CMP-N-acetylneuraminate + beta-D-Galactosyl-1,3-N-acetyl-alpha-D-galactosaminyl-R  CMP + alpha-N-Acetylneuraminyl-2,3-beta-D-galactosyl-1,3-N-acetyl-alpha-D-galactosaminyl-R
      R05913 CMP-N-acetylneuraminate + Thomsen-Friedenreich antigen  CMP + Sialyl T antigen
    2.4.3.5
      R03468 CMP-N-acetylneuraminate + 1,2-Diacyl-3-beta-D-galactosyl-sn-glycerol  CMP + 1,2-Diacyl-3-[3-(alpha-D-N-acetylneuraminyl)-beta-D-galactosyl]-sn-glycerol
    2.4.3.6
      R04596 CMP-N-acetylneuraminate + beta-D-Galactosyl-1,4-N-acetyl-D-glucosaminyl-glycoprotein  CMP + alpha-N-Acetylneuraminyl-2,3-beta-D-galactosyl-1,4-N-acetyl-D-glucosaminyl-glycoprotein
      R04656 CMP-N-acetylneuraminate + beta-D-Galactosyl-(1->4)-N-acetyl-beta-D-glucosaminyl-(1->3)-beta-D-galactosyl-(1->4)-beta-D-glucosyl-(11)-ceramide  CMP + alpha-N-Acetylneuraminyl-2,3-beta-D-galactosyl-1,4-N-acetyl-beta-D-glucosaminyl-1,3-beta-D-galactosyl-1,4-D-glucosylceramide
      R06026 CMP-N-acetylneuraminate + Paragloboside  CMP + Sialyl-3-paragloboside
      R06037 CMP-N-acetylneuraminate + nLc6Cer  CMP + VI3NeuAc-nLc6Cer
      R06153 CMP-N-acetylneuraminate + Lc4Cer  CMP + 3'-isoLM1
      R09297 CMP-N-acetylneuraminate + G13054  CMP + G05914
    2.4.3.7
      R04635 CMP-N-acetylneuraminate + alpha-N-Acetylneuraminyl-2,3-beta-D-galactosyl-1,3-N-acetyl-D-galactosaminyl-R  CMP + alpha-N-Acetylneuraminyl-2,3-beta-D-galactose-1,3-(alpha-N-acetylneuraminyl-2,6)-N-acetyl-D-galactosaminyl-R
      R05914 CMP-N-acetylneuraminate + Sialyl T antigen  CMP + G00027
      R05959 CMP-N-acetylneuraminate + GM1b  CMP + GD1a
    2.4.3.8
      R04564 CMP-N-acetylneuraminate + alpha-N-Acetylneuraminyl-2,3-beta-D-galactosyl-R  CMP + alpha-N-Acetylneuraminyl-2,8-alpha-N-acetylneuraminyl-2,3-beta-D-galactosyl-R
      R04583 CMP-N-acetylneuraminate + GM3  CMP + GD3
      R04632 CMP-N-acetylneuraminate + N-Acetyl-D-galactosaminyl-(N-acetylneuraminyl)-D-galactosyl-D-glucosylceramide  CMP + GD2
      R04649 CMP-N-acetylneuraminate + D-Galactosyl-N-acetyl-D-galactosaminyl-(N-acetylneuraminyl)-D-galactosyl-D-glucosylceramide  CMP + GD1b
      R04661 CMP-N-acetylneuraminate + N-Acetylneuraminyl-D-galactosyl-N-acetyl-D-galactosaminyl-(N-acetylneuraminyl)-D-galactosyl-D-glucosylceramide  CMP + GT1b
      R05113 CMP-N-acetylneuraminate + GT1a  CMP + GQ1
      R05940 CMP-N-acetylneuraminate + GM3  CMP + GD3
      R05947 CMP-N-acetylneuraminate + GD3  CMP + GT3
      R05995 CMP-N-acetylneuraminate + GT1a  CMP + GQ1b
      R06000 CMP-N-acetylneuraminate + GD1a  CMP + GT1b
      R06005 CMP-N-acetylneuraminate + GM1  CMP + GD1b
      R06009 CMP-N-acetylneuraminate + GM2  CMP + GD2
      R06032 CMP-N-acetylneuraminate + Sialyl-3-paragloboside  CMP + 3',8'-LD1
      R13175 Monosialylgalactosylgloboside + CMP-N-acetylneuraminate  V3(NeuAc)2-Gb5Cer + CMP
    2.4.3.9
      R03488 CMP-N-acetylneuraminate + Lactosylceramide  CMP + GM3
      R05937 CMP-N-acetylneuraminate + Lactosylceramide  CMP + GM3
      R04630 CMP-N-acetylneuraminate + GA2  CMP + N-Acetyl-D-galactosaminyl-(N-acetylneuraminyl)-D-galactosyl-D-glucosylceramide
      R04647 CMP-N-acetylneuraminate + GA1  CMP + D-Galactosyl-N-acetyl-D-galactosaminyl-(N-acetylneuraminyl)-D-galactosyl-D-glucosylceramide
      R06003 CMP-N-acetylneuraminate + Asialo-GM1  CMP + GM1
      R06007 CMP-N-acetylneuraminate + GA2  CMP + GM2
    2.4.3.10
      R12636 CMP-N-acetylneuraminate + N-Acetyl-alpha-neuraminyl-(2->3)-beta-D-galactosyl-(1->3)-N-acetyl-beta-D-glucosaminyl-R  CMP + N-Acetyl-alpha-neuraminyl-(2->3)-beta-D-galactosyl-(1->3)-[N-acetyl-alpha-neuraminyl-(2->6)]-N-acetyl-beta-D-glucosaminyl-R
    2.4.3.-
      R05943 CMP-N-acetylneuraminate + GD1a  CMP + GT1a
      R05954 CMP-N-acetylneuraminate + GT1c  CMP + GQ1c
      R06215 CMP-N-acetylneuraminate + Paragloboside  CMP + Sialyl-6-paragloboside
      R06216 CMP-N-acetylneuraminate + nLc6Cer  CMP + VI6NeuAc-nLc6Cer
      R06232 CMP-N-acetylneuraminate + V3Fuc-nLc6Cer  CMP + G00091
  2.4.99 Transferring other glycosyl groups
    2.4.99.12
      R04658 2,3,2'3'-Tetrakis(3-hydroxytetradecanoyl)-D-glucosaminyl-1,6-beta-D-glucosamine 1,4'-bisphosphate + CMP-3-deoxy-D-manno-octulosonate  3-Deoxy-D-manno-octulosonyl-lipid IV(A) + CMP
    2.4.99.13
      R05074 3-Deoxy-D-manno-octulosonyl-lipid IV(A) + CMP-3-deoxy-D-manno-octulosonate  KDO2-lipid IVA + CMP
      R06285 3-Deoxy-D-manno-octulosonyl-lipid IV(A) + CMP-3-deoxy-D-manno-octulosonate  Di[3-deoxy-D-manno-octulosonyl]-lipid IV(A) + CMP
    2.4.99.14
      R09763 KDO2-lipid IVA + CMP-3-deoxy-D-manno-octulosonate  alpha-Kdo-(2->8)-alpha-Kdo-(2->4)-alpha-Kdo-(2->6)-lipid IVA + CMP
      R09764 Di[3-deoxy-D-manno-octulosonyl]-lipid IV(A) + CMP-3-deoxy-D-manno-octulosonate  alpha-Kdo-(2->8)-alpha-Kdo-(2->4)-alpha-Kdo-(2->6)-lipid IVA + CMP
    2.4.99.15
      R09765 alpha-Kdo-(2->8)-alpha-Kdo-(2->4)-alpha-Kdo-(2->6)-lipid IVA + CMP-3-deoxy-D-manno-octulosonate  alpha-Kdo-(2->8)-[alpha-Kdo-(2->4)]-alpha-Kdo-(2->4)-alpha-Kdo-(2->6)-lipid IVA + CMP
      R09766 alpha-Kdo-(2->8)-alpha-Kdo-(2->4)-alpha-Kdo-(2->6)-lipid IVA + CMP-3-deoxy-D-manno-octulosonate  alpha-Kdo-(2->8)-[alpha-Kdo-(2->4)]-alpha-Kdo-(2->4)-alpha-Kdo-(2->6)-lipid IVA + CMP
    2.4.99.16
      R09994 alpha-Maltose 1-phosphate + Amylose(n)  Orthophosphate + Amylose(n+2)
    2.4.99.17
      R10220 S-Adenosyl-L-methionine + tRNA 7-aminomethyl-7-carbaguanine  L-Methionine + Adenine + Epoxyqueuosine in tRNA
    2.4.99.18
      R04216 Dolichyl diphosphooligosaccharide + Protein asparagine  Dolichyl diphosphate + Glycoprotein with the oligosaccharide chain attached by N-glycosyl linkage to protein L-asparagine
      R05976 Protein asparagine + G00008  Dolichyl diphosphate + G00009
    2.4.99.20
      R00119 NADP+ + Nicotinate  Nicotinamide + Nicotinic acid adenine dinucleotide phosphate
      R10631 NADP+  2'-Phospho-cyclic ADP-ribose + Nicotinamide + H+
      R10632 2'-Phospho-cyclic ADP-ribose + Nicotinate + H+  Nicotinic acid adenine dinucleotide phosphate
    2.4.99.23
      R13003 ADP-L-glycero-beta-D-manno-heptose + G00651  ADP + G06499
    2.4.99.24
      R13004 ADP-L-glycero-beta-D-manno-heptose + G06499  ADP + G13207
    2.4.99.25
      R13005 ADP-L-glycero-beta-D-manno-heptose + G13208  ADP + G13209
    2.4.99.28
      R06178 Undecaprenyl-diphospho-N-acetylmuramoyl-(N-acetylglucosamine)-L-alanyl-gamma-D-glutamyl-L-lysyl-D-alanyl-D-alanine + [GlcNAc-(1->4)-Mur2Ac(oyl-L-Ala-g-D-Glu-L-Lys-D-Ala-D-Ala)]n-diphosphoundecaprenol  di-trans,poly-cis-Undecaprenyl diphosphate + [GlcNAc-(1->4)-Mur2Ac(oyl-L-Ala-g-D-Glu-L-Lys-D-Ala-D-Ala)]n-diphosphoundecaprenol
      R06179 G10553 + G10554(n)  di-trans,poly-cis-Undecaprenyl diphosphate + G10554(n+1)
      R04519 Undecaprenyl-diphospho-N-acetylmuramoyl-(N-acetylglucosamine)-L-alanyl-D-glutamyl-meso-2,6-diaminopimeloyl-D-alanyl-D-alanine + [GlcNAc-(1->4)-Mur2Ac(oyl-L-Ala-g-D-Glu-A2pm-D-Ala-D-Ala)]n-diphosphoundecaprenol  di-trans,poly-cis-Undecaprenyl diphosphate + [GlcNAc-(1->4)-Mur2Ac(oyl-L-Ala-g-D-Glu-A2pm-D-Ala-D-Ala)]n-diphosphoundecaprenol
      R06177 G10555 + G10557(n)  di-trans,poly-cis-Undecaprenyl diphosphate + G10557(n+1)
    2.4.99.-
      R04660 CMP-N-acetylneuraminate + N-Acetylneuraminyl-D-galactosyl-N-acetyl-D-galactosaminyl-(N-acetylneuraminyl)-D-galactosyl-D-glucosylceramide  CMP + GT1a
      R05114 CMP-N-acetylneuraminate + GT1b  CMP + GQ1
      R05950 CMP-N-acetylneuraminate + GT1b  CMP + GQ1b
      R05955 CMP-N-acetylneuraminate + GQ1c  CMP + GP1c
      R06274 CMP-N-acetylneuraminate + G04461  CMP + G04135
  2.4.- Glycosyltransferases
    2.4.-.-
      R11122 K-252c + dTDP-L-ristosamine  Holyrine A + dTDP
      R11247 NDP-1-epi-valienol 7-phosphate + dTDP-4-amino-4,6-dideoxy-D-glucose  dTDP-acarviose-7-phosphate
2.5 Transferring alkyl or aryl groups, other than methyl groups
  2.5.1 Transferring alkyl or aryl groups, other than methyl groups (only sub-subclass identified to date)
    2.5.1.1
      R01658 Dimethylallyl diphosphate + Isopentenyl diphosphate  Diphosphate + Geranyl diphosphate
    2.5.1.2
      R02863 Thiamine + Pyridine  Heteropyrithiamine + 5-(2-Hydroxyethyl)-4-methylthiazole
    2.5.1.3
      R03223 4-Amino-5-hydroxymethyl-2-methylpyrimidine diphosphate + 4-Methyl-5-(2-phosphooxyethyl)thiazole  Diphosphate + Thiamin monophosphate
      R10712 4-Amino-5-hydroxymethyl-2-methylpyrimidine diphosphate + 2-(2-Carboxy-4-methylthiazol-5-yl)ethyl phosphate  Thiamin monophosphate + Diphosphate + CO2
      R11312 4-Amino-5-hydroxymethyl-2-methylpyrimidine diphosphate + 2-[(2R,5Z)-2-Carboxy-4-methylthiazol-5(2H)-ylidene]ethyl phosphate  Diphosphate + Thiamin monophosphate + CO2
    2.5.1.6
      R00177 Orthophosphate + Diphosphate + S-Adenosyl-L-methionine  ATP + L-Methionine + H2O
      R04771 ATP + L-Selenomethionine + H2O  Orthophosphate + Diphosphate + Se-Adenosylselenomethionine
    2.5.1.7

This hierarchy is Enzymatic Reactions.
KEGG BRITE hierarchy br08201
